Caption: p53 signalling pathway in the distal colon in response to AOM “red circle symbol” up-regulated and “green circle symbol” down-regulated). Details of the expressed genes can be found in Additional file : TableS4.
Paper: Genomic homeostasis is dysregulated in favour of apoptosis in the colonic epithelium of the azoxymethane treated rat. Caroline A Kerr, et al. BMC Physiol. 2013;13:2-2. PMC3561103, F5
Pathway figure: p53 signalling pathway in the distal colon in response to AOM “red circle symbol” up-regulated and “green circle symbol” down-regulated)
